A KEGG reference pathway (all organisms)

## Reactions
Reaction R00567: L-Arginine <=> D-Arginine [EC 5.1.1.10, 5.1.1.9]. Enzyme: amino-acid racemase.
D-Arginine => D-Ornithine. Reaction R02458: D-Arginine + H2O <=> D-Ornithine + Urea [EC 3.5.3.10]. Enzyme: D-arginase.
D-Ornithine <=> L-Ornithine. Reaction R00672: L-Ornithine <=> D-Ornithine [EC 5.1.1.10, 5.1.1.12, 5.1.1.9]. Enzyme: amino-acid racemase.
D-Ornithine => 5-Amino-2-oxopentanoic acid. Reaction R02457: D-Ornithine + H2O + Oxygen <=> 5-Amino-2-oxopentanoic acid + Ammonia + Hydrogen peroxide [EC 1.4.3.3]. Catalysed by D-amino-acid oxidase (DAO, aao, K00273). Genes: human DAO.
D-Ornithine <=> 5-Amino-2-oxopentanoic acid. Reaction R02459: D-Ornithine + 2-Oxo acid <=> 5-Amino-2-oxopentanoic acid + D-Amino acid [EC 2.6.1.21]. Catalysed by D-alanine transaminase (dat, K00824).
Reaction R02461: D-Ornithine <=> (2R,4S)-2,4-Diaminopentanoate [EC 5.4.3.5]. Enzyme: D-ornithine 4,5-aminomutase.
(2R,4S)-2,4-Diaminopentanoate <=> 2-Amino-4-oxopentanoic acid. Reaction R04200: (2R,4S)-2,4-Diaminopentanoate + H2O + NAD+ <=> 2-Amino-4-oxopentanoic acid + Ammonia + NADH + H+ [EC 1.4.1.12, 1.4.1.26]. Enzyme: 2,4-diaminopentanoate dehydrogenase.
(2R,4S)-2,4-Diaminopentanoate <=> 2-Amino-4-oxopentanoic acid. Reaction R04201: (2R,4S)-2,4-Diaminopentanoate + NADP+ + H2O <=> 2-Amino-4-oxopentanoic acid + NADPH + Ammonia + H+ [EC 1.4.1.12]. Enzyme: 2,4-diaminopentanoate dehydrogenase.
D-Ornithine => Putrescine. Reaction R12304: D-Ornithine <=> Putrescine + CO2 [EC 4.1.1.116]. Enzyme: D-ornithine/D-lysine decarboxylase.
D-Arginine => 5-Guanidino-2-oxopentanoate. Reaction R02923: D-Arginine + H2O + Oxygen <=> 5-Guanidino-2-oxopentanoate + Ammonia + Hydrogen peroxide [EC 1.4.3.3]. Catalysed by D-amino-acid oxidase (DAO, aao, K00273). Genes: human DAO.
5-Guanidino-2-oxopentanoate => L-Arginine. Reaction R11031: 5-Guanidino-2-oxopentanoate + NADH + H+ + Ammonia <=> L-Arginine + NAD+ + H2O [EC 1.4.1.25]. Enzyme: L-arginine dehydrogenase.
5-Guanidino-2-oxopentanoate => L-Arginine. Reaction R11032: 5-Guanidino-2-oxopentanoate + NADPH + H+ + Ammonia <=> L-Arginine + NADP+ + H2O [EC 1.4.1.25]. Enzyme: L-arginine dehydrogenase.
D-Arginine <=> 5-Guanidino-2-oxopentanoate. Reaction R02924: D-Arginine + 2-Oxo acid <=> 5-Guanidino-2-oxopentanoate + D-Amino acid [EC 2.6.1.21]. Catalysed by D-alanine transaminase (dat, K00824).
D-Arginine => 5-Guanidino-2-oxopentanoate. Reaction R11018: D-Arginine + Acceptor + H2O <=> 5-Guanidino-2-oxopentanoate + Ammonia + Reduced acceptor [EC 1.4.99.6]. Enzyme: D-arginine dehydrogenase.

## Other compounds on the map
Bacitracin (C01667)
1-Pyrroline-2-carboxylate (C03564)

The pathway described above: D-Arginine and D-ornithine metabolism
KEGG reference pathway map00472
Class: Metabolism > Metabolism of other amino acids

## Related pathways
Arginine biosynthesis (map00220)
